Glycolysis in Bacillus pumilus (strain SAFR-032)

Class: Carbohydrate degradation

Sub-pathway: D-glyceraldehyde 3-phosphate and glycerone phosphate from D-glucose
Step 2 of 4: Glucose-6-phosphate isomerase, gene pgi (BPUM_2802), UniProt A8FGU0, EC 5.3.1.9
  alpha-D-glucose 6-phosphate = beta-D-fructose 6-phosphate [RHEA:11816]
  Location: Cytoplasm
  Function: Catalyzes the reversible isomerization of glucose-6-phosphate to fructose-6-phosphate.
  Evidence for the pathway: by sequence model
Step 3 of 4: ATP-dependent 6-phosphofructokinase, gene pfkA (BPUM_2562), UniProt A8FG55, EC 2.7.1.11
  beta-D-fructose 6-phosphate + ATP = beta-D-fructose 1,6-bisphosphate + ADP + H(+) [RHEA:16109]
  Cofactors: Mg(2+)
  Regulation: Allosterically activated by ADP and other diphosphonucleosides, and allosterically inhibited by phosphoenolpyruvate.
  Location: Cytoplasm
  Function: Catalyzes the phosphorylation of D-fructose 6-phosphate to fructose 1,6-bisphosphate by ATP, the first committing step of glycolysis.
  Evidence for the pathway: by sequence model

Sub-pathway: D-glyceraldehyde 3-phosphate from glycerone phosphate
Step 1 of 1: Triosephosphate isomerase, gene tpiA (BPUM_3055), UniProt A8FHJ2, EC 5.3.1.1
  D-glyceraldehyde 3-phosphate = dihydroxyacetone phosphate [RHEA:18585]
  Location: Cytoplasm
  Function: Involved in the gluconeogenesis. Catalyzes stereospecifically the conversion of dihydroxyacetone phosphate (DHAP) to D-glyceraldehyde-3-phosphate (G3P).
  Evidence for the pathway: by sequence model

Sub-pathway: pyruvate from D-glyceraldehyde 3-phosphate
Step 2 of 5: Phosphoglycerate kinase, gene pgk (BPUM_3056), UniProt A8FHJ3, EC 2.7.2.3
  (2R)-3-phosphoglycerate + ATP = (2R)-3-phospho-glyceroyl phosphate + ADP [RHEA:14801]
  Location: Cytoplasm
  Evidence for the pathway: by sequence model
Step 3 of 5: 2,3-bisphosphoglycerate-independent phosphoglycerate mutase, gene gpmI (BPUM_3054), UniProt A8FHJ1, EC 5.4.2.12
  (2R)-2-phosphoglycerate = (2R)-3-phosphoglycerate [RHEA:15901]
  Cofactors: Mn(2+)
  Evidence for the pathway: by sequence model
Step 4 of 5: Enolase, gene eno (BPUM_3053), UniProt A8FHJ0, EC 4.2.1.11
  (2R)-2-phosphoglycerate = phosphoenolpyruvate + H2O [RHEA:10164]
  Cofactors: Mg(2+)
  Location: Cytoplasm. Secreted. Cell surface
  Evidence for the pathway: by sequence model
